Regulon: GloR regulon
Organism: Thermotoga naphthophila RKU-10
Source: RegPrecise 3
Regulator type: Transcription factor
Regulation mode: repressor
Size: 5 genes in 2 operons
Method: comparative genomics reconstruction; positions are relative to the first gene's start codon
Biological process: Fucose-glucose oligosaccharide utilization
Regulator family: LacI
Regulator locus tag: Tnap_0935
Regulog: GloR - Thermotogales

Regulated operons:
- mtlD-Tnap_0937-Tnap_0938-Tnap_0939. Site: AACGGAAACGTTTGAGTT at -55 (score 5.9). Genes: mtlD (Tnap_0936): Thermostable mannitol dehydrogenase; Tnap_0937: extracellular solute-binding protein family 1; Tnap_0938: binding-protein-dependent transport systems inner membrane component; Tnap_0939: binding-protein-dependent transport systems inner membrane component.
- gloR. Site: AACTCAAACGTTTCCGTT at -129 (score 5.9). Genes: gloR (Tnap_0935): Predicted fucose-glucose oligosaccharide utilization regulator, LacI family.
